acteoside
Rattus norvegicus, Comparative Toxicogenomics Database, MeSH C058956

Interactions in context:
- acteoside inhibits the reaction [Carbon Tetrachloride results in increased expression of and results in increased activity of CYP2E1 protein] (PMID 14672760)

Effects on cell and tissue processes:
- acteoside results in increased negative regulation of cell population proliferation, in Aorta, Myocytes, Smooth Muscle, Cell Line (PMID 11509971)
